Caption: Aerobic phenylacetate catabolic pathway. A, reactions and intermediates of the pathway and proposed enzyme names are shown. 1, phenylacetate-CoA ligase (AMP forming); 2, ring-1,2-phenylacetyl-CoA epoxidase (NADPH); 3, ring-1,2-epoxyphenylacetyl-CoA isomerase (oxepin-CoA forming), postulated 3,4-dehydroadipyl-CoA isomerase; 4, oxepin-CoA hydrolase/3-oxo-5,6-dehydrosuberyl-CoA semialdehyde dehydrogenase (NADP+); 5, 3-oxoadipyl-CoA/3-oxo-5,6-dehydrosuberyl-CoA thiolase; 6, 2,3-dehydroadipyl-CoA hydratase; 7, 3-hydroxyadipyl-CoA dehydrogenase (NAD+) (probably (S)-3-specific). Later steps resemble β-oxidation and lead to acetyl-CoA and succinyl-CoA. Compounds: I, phenylacetate; II, phenylacetyl-CoA; III, ring-1,2-epoxyphenylacetyl-CoA; IV, 2-oxepin-2(3H)-ylideneacetyl-CoA (oxepin-CoA); V, 3-oxo-5,6-dehydrosuberyl-CoA semialdehyde, VI, 3-oxo-5,6-dehydrosuberyl-CoA. B, shown is the mechanism of hydrolytic ring fission by PaaZ-ECH or ECH-Aa. Proposed hydrolytic ring-cleavage of oxepin-CoA (IV) by PaaZ-ECH is via an acid-base mechanism. A conserved histidine and an aspartic acid (His-566 and Asp-561 in E. coli) may function as catalytic residues, whereas a conserved glycine (Gly-584) may form an oxyanion hole. This step is also catalyzed by ECH-Aa from A. aromaticum.
Paper: Studies on the Mechanism of Ring Hydrolysis in Phenylacetate Degradation. Robin Teufel, et al. J Biol Chem. 2011 Apr 1;286(13):11021-11034. PMC3064157, F1
Pathway figure: Aerobic phenylacetate catabolic pathway
